Organism: Homo sapiens

Regulation collected from pathway and interaction resources:
POU5F1 (POU domain, class 5, transcription factor 1) induces transcription of [this gene product] [Pavlidis2021; PMID 28615056]
hsa-miR-1299 targets the mRNA of [this gene product] [miRTarBase; PMID 32468036]
hsa-miR-582-3p targets the mRNA of [this gene product] [miRTarBase; PMID 34793263]
hsa-miR-9 targets the mRNA of [this gene product] [miRTarBase; PMID 33380806]

Intercellular roles and location: intracellular, transmembrane

Target: TUG1
Identifier: A0A6I8PU40
Protein name: Taurine up-regulated 1 protein